Reaction: NADH + H+ + Stizolobinate <-> NAD+ + 5-(L-alanin-3-yl)-2-hydroxy-cis,cis-muconate 6-semialdehyde (SABIO-RK)